A drug group

Class
  Cardiovascular agent

This drug group is Endothelin receptor antagonist.
KEGG drug group DG01502

Members
  D11441  Aprocitentan (USAN/INN)  <US>
  Bosentan
  D07538  Bosentan (INN)
  D01227  Bosentan (USAN); Bosentan hydrate (JAN)  <JP/US>
  D07077  Ambrisentan (JAN/INN)  <JP/US>
  Sitaxentan
  D07171  Sitaxentan (USAN/INN)
  D08517  Sitaxentan sodium (USAN)
  D10135  Macitentan (JAN/USAN)  <JP/US>
  Clazosentan
  D11664  Clazosentan (USAN/INN)
  D07682  Clazosentan sodium (JAN/USAN)  <JP>
  D03009  Atrasentan hydrochloride (USAN)
  D03953  Edonentan (USAN)
  D04128  Fandosentan potassium (USAN)
  D07741  Zibotentan (JAN/USAN/INN)
